COX5A: innate immunity interactions
Curated in InnateDB. Organism: Homo sapiens.

- ELANE interacts with COX5A (physical association). two hybrid, PMID 19506020